Reaction: FADH2 + 6 H(+) + 2 Ferroxamine = FAD + 2 desferrioxamine B + 2 Fe(2+)
Mass and charge balanced.

The same reaction in each source database:
- BiGG: Flavin adenine dinucleotide oxidized + 2 Fe2+ mitochondria + 2 Ferroxamine minus Fe(3) + 2 H+ = Flavin adenine dinucleotide reduced + 2 Generic ferrioxamine-Fe-III

Names: Ferroxamine reductase

Source identifiers: BiGG FEOXAMR1
MetaNetX MNXR152153
